A novel fumarate hydratase-deficient HLRCC kidney cancer cell line, UOK268: a model of the Warburg effect in cancer
A novel fumarate hydratase-deficient HLRCC kidney cancer cell line, UOK268: a model of the Warburg effect in cancer. Youfeng Yang, et al. Cancer Genet. ;205(7-8):377-390. PMC3415708, F4

The mitochondrial dysfunction pathway was identified by the Ingenuity® Pathways Analysis software (https://analysisingenuity.com) as the most significantly altered biological function in UOK262 compared to the normal renal cell line HK-2. Genes transcripts up-regulated in UOK268 are highlighted in green and down-regulated are highlighted in red. This figure was adapted by removing the aspects of the pathway containing no significantly dysregulated transcripts.

Text mining of the figure suggests these Homo sapiens genes: MAOA, APP, OGDH, SDHD
